A compound

Properties
* Formula: C6H12O4
* Exact mass: 148.0736
* Mol weight: 148.16

Name of this compound: 2,3-Dihydroxy-3-methylpentanoate
KEGG compound C04104
Also called: 2,3-Dihydroxy-3-methylvalerate

Cross-references
* PubChem: 6795
* ChEBI: 882
* NIKKAJI: J2.364.785K
